CCT5 mutation
KEGG variant 22948v1, Homo sapiens
Type: Loss of function
Gene: CCT5  chaperonin containing TCP1 subunit 5

## Variations
mutations; OmimVar: 610150

## Networks
Telomere length regulation (nt06510)

## Diseases
Hereditary sensory neuropathy with spastic paraplegia (H02580)

## References
Bouhouche A et al. Mutation in the epsilon subunit of the cytosolic chaperonin-containing t-complex peptide-1 (Cct5) gene causes autosomal recessive mutilating sensory neuropathy with spastic paraplegia. J Med Genet 43:441-3 (2006) PMID:16399879
